RB/E2F pathway (part 1 of 2)
published molecular map. Organism: Homo sapiens.

Reactions and influences:
- E2F cofactors [cell] may activate E2F3_alone [cell]
- E2F cofactors [cell] may activate E2F1_alone [cell]
- E2F cofactors [cell] may activate E2F2_alone [cell]
- E2F3_alone [cell] activates ATM gene [Gene compartment] (PMID 12527885)
- E2F3_alone [cell] activates BIRC5 gene [Gene compartment] (PMID 15271987)
- E2F3_alone [cell] => BUB1 gene [Gene compartment] (uncertain step; PMID 15574595)
- E2F3_alone [cell] activates cyclin A2 gene [Gene compartment] (PMID 15510213, 10733529)
- E2F3_alone [cell] activates cyclin B1 gene [Gene compartment] (PMID 15510213)
- E2F3_alone [cell] => CCNB2 gene [Gene compartment] (uncertain step; PMID 15574595)
- E2F3_alone [cell] activates CCND3 gene [Gene compartment] (ANNOTATION:CCND3 induced by E2F3a,; PMID 12611887)
- E2F3_alone [cell] activates Cyclin E gene [Gene compartment] (PMID 8618861, 10733529)
- E2F3_alone [cell] => CCNE1 gene [Gene compartment] (uncertain step; PMID 15014447)
- E2F3_alone [cell] activates CDC2 gene [Gene compartment] (PMID 15510213, 10733529)
- E2F3_alone [cell] activates CDC6 gene [Gene compartment] (PMID 10733529, 10766737)
- E2F3_alone [cell] => CDC20 gene [Gene compartment] (uncertain step; PMID 15574595)
- E2F3_alone [cell] inhibits CDC25A gene [Gene compartment] (PMID 15210709)
- E2F3_alone [cell] activates p21Cip1 gene [Gene compartment] (PMID 10030670)
- E2F3_alone [cell] activates CDT1 gene [Gene compartment] (PMID 14990995)
- E2F3_alone [cell] activates CNAP1 gene [Gene compartment] (PMID 16144839)
- E2F3_alone [cell] activates DHFR gene [Gene compartment] (PMID 10733529, 15014447)
- E2F3_alone [cell] activates E2F1 gene [Gene compartment] (PMID 10766737, 14576826)
- E2F3_alone [cell] activates EED gene [Gene compartment] (PMID 14532106)
- E2F3_alone [cell] activates EZH2 gene [Gene compartment] (PMID 14532106)
- E2F3_alone [cell] => GAB2 gene [Gene compartment] (uncertain step; PMID 15574337)
- E2F3_alone [cell] activates GMNN gene [Gene compartment] (PMID 14990995)
- E2F3_alone [cell] => KPNA2 gene [Gene compartment] (uncertain step; PMID 15574595)
- E2F3_alone [cell] => MCM6 gene [Gene compartment] (uncertain step; PMID 11799067)
- E2F3_alone [cell] activates MCM7 gene [Gene compartment] (PMID 14990995)
- E2F3_alone [cell] activates MELK gene [Gene compartment] (PMID 16144839)
- E2F3_alone [cell] activates MYBL2 gene [Gene compartment] (PMID 10766737, 10733529, 8760872)
- E2F3_alone [cell] => MYC gene [Gene compartment] (uncertain step; PMID 11564866)
- E2F3_alone [cell] activates MYCN gene [Gene compartment] (PMID 12438307)
- E2F3_alone [cell] activates NPAT gene [Gene compartment] (PMID 12665581)
- E2F3_alone [cell] activates p14ARF gene [Gene compartment] (ANNOTATION:p14 ARF repressed by E2F3b,; PMID 15177020, 15175242)
- E2F3_alone [cell] activates PCNA gene [Gene compartment] (PMID 15510213)
- E2F3_alone [cell] activates p68 gene [Gene compartment] (PMID 15574595, 12748276)
- E2F3_alone [cell] activates PPARG gene [Gene compartment] (PMID 12110166)
- E2F3_alone [cell] activates PPP1R13B gene [Gene compartment] (PMID 15731768)
- E2F3_alone [cell] => RBL1 gene [Gene compartment] (uncertain step; PMID 10766737)
- E2F3_alone [cell] => RRM1 gene [Gene compartment] (uncertain step; PMID 15014447)
- E2F3_alone [cell] activates RRM2 gene [Gene compartment] (PMID 10733529, 1501447)
- E2F3_alone [cell] activates miR-17-92 gene [Gene compartment] (PMID 17135268)
- E2F3_alone [cell] activates POLA gene [Gene compartment] (PMID 12748276, 15574595)
- E2F3_alone [cell] activates MCM8 gene [Gene compartment] (PMID 16325355)
- E2F3_alone [cell] activates TP53BP2 gene [Gene compartment] (PMID 15731768)
- E2F3_alone [cell] activates TYMS gene [Gene compartment] (PMID 15574595, 10733529)
- E2F3_alone [cell] activates UXT gene [Gene compartment] (PMID 12909625)
- E2F3_alone [cell] activates CDCA4 gene [Gene compartment] (PMID 16984923)
- E2F3_alone [cell] activates CDCA7 gene [Gene compartment] (PMID 16580749)
- E2F3_alone [cell] activates TERT gene [Gene compartment] (PMID 12368233)
- E2F3_alone [cell] activates ASK gene [Gene compartment] (PMID 16512785)
- E2F3_alone [cell] inhibits TP73 gene [Gene compartment]
- E2F3_alone [cell] activates TK1 gene [Gene compartment] (PMID 10733529, 15014447)
- E2F1_alone [cell] activates ACTG1 gene [Gene compartment] (PMID 15897325)
- E2F1_alone [cell] activates ACTN4 gene [Gene compartment] (PMID 15897325)
- E2F1_alone [cell] activates APAF1 gene [Gene compartment] (PMID 12149244)
- E2F1_alone [cell] activates ASK gene [Gene compartment] (PMID 12015319)
- E2F1_alone [cell] activates ATM gene [Gene compartment] (PMID 12527885)
- E2F1_alone [cell] activates ATP5J gene [Gene compartment] (PMID 15897325)
- E2F1_alone [cell] => AURKB gene [Gene compartment] (uncertain step; PMID 15033491)
- E2F1_alone [cell] activates AXIN2 gene [Gene compartment] (PMID 15572025, 15766563)
- E2F1_alone [cell] activates BBC3 gene [Gene compartment] (PMID 14684737)
- E2F1_alone [cell] activates BCL2 gene [Gene compartment] (PMID 11559537, 11704823)
- E2F1_alone [cell] activates BCL2L11 gene [Gene compartment] (PMID 14684737)
- E2F1_alone [cell] activates BIRC5 gene [Gene compartment] (PMID 15271987)
- E2F1_alone [cell] => BRCA1 gene [Gene compartment] (uncertain step; PMID 12909625)
- E2F1_alone [cell] activates CASP3 gene [Gene compartment] (PMID 12389032)
- E2F1_alone [cell] activates CASP7 gene [Gene compartment] (PMID 12389032)
- E2F1_alone [cell] activates CASP8 gene [Gene compartment] (PMID 12389032)
- E2F1_alone [cell] activates CASP9 gene [Gene compartment] (PMID 12389032)
- E2F1_alone [cell] => CBX5 gene [Gene compartment] (uncertain step; PMID 12909625)
- E2F1_alone [cell] activates cyclin A2 gene [Gene compartment] (PMID 15510213)
- E2F1_alone [cell] activates cyclin B1 gene [Gene compartment] (PMID 15510213)
- E2F1_alone [cell] activates CCND3 gene [Gene compartment] (PMID 12611887)
- E2F1_alone [cell] activates Cyclin E gene [Gene compartment] (PMID 8618861)
- E2F1_alone [cell] activates CDC2 gene [Gene compartment] (PMID 15510213)
- E2F1_alone [cell] activates CDC6 gene [Gene compartment] (PMID 10766737)
- E2F1_alone [cell] activates CDC25A gene [Gene compartment] (PMID 15210709)
- E2F1_alone [cell] activates p21Cip1 gene [Gene compartment] (PMID 10030670)
- E2F1_alone [cell] activates CDKN2C gene [Gene compartment] (PMID 12077144)
- E2F1_alone [cell] activates CDT1 gene [Gene compartment] (PMID 14990995)
- E2F1_alone [cell] activates carboxylesterase gene [Gene compartment]
- E2F1_alone [cell] activates CHEK2 gene [Gene compartment] (PMID 12909625, 15706352)
- E2F1_alone [cell] activates CNAP1 gene [Gene compartment] (PMID 16144839)
- E2F1_alone [cell] activates Cox IV gene [Gene compartment] (PMID 15304485)
- E2F1_alone [cell] activates CSDA gene [Gene compartment] (PMID 15313206)
- E2F1_alone [cell] activates CYC1 gene [Gene compartment] (PMID 10998368)
- E2F1_alone [cell] => DDX11 gene [Gene compartment] (uncertain step; PMID 12909625)
- E2F1_alone [cell] activates DHFR gene [Gene compartment] (PMID 11564866, 8441401)
- E2F1_alone [cell] inhibits DIRAS3 gene [Gene compartment] (PMID 16158053)
- E2F1_alone [cell] activates DNMT1 gene [Gene compartment] (PMID 15867357)
- E2F1_alone [cell] => E2F1 gene [Gene compartment] (uncertain step; PMID 10766737, 14576826)
- E2F1_alone [cell] => E2F2 gene [Gene compartment] (uncertain step; PMID 15014447)
- E2F1_alone [cell] activates E2F6 gene [Gene compartment] (PMID 16107498)
- E2F1_alone [cell] activates E2F7 gene [Gene compartment] (PMID 14633988)
- E2F1_alone [cell] activates EED gene [Gene compartment] (PMID 14532106)
- E2F1_alone [cell] activates EIF2AK2 gene [Gene compartment] (PMID 16275992, 12214268)
- E2F1_alone [cell] => EXOSC8 gene [Gene compartment] (uncertain step; PMID 12909625)
- E2F1_alone [cell] activates EZH2 gene [Gene compartment] (PMID 14532106)
- E2F1_alone [cell] activates FGFR2 gene [Gene compartment] (PMID 12944911)
- E2F1_alone [cell] activates FHIT gene [Gene compartment] (PMID 15044096)
- E2F1_alone [cell] inhibits FSHR gene [Gene compartment] (PMID 11883315)
- E2F1_alone [cell] activates GAB2 gene [Gene compartment] (PMID 15574337)
- E2F1_alone [cell] activates GMNN gene [Gene compartment] (PMID 14990995)
- E2F1_alone [cell] activates H19 gene [Gene compartment] (PMID 15985428)
- E2F1_alone [cell] activates HRK gene [Gene compartment] (PMID 14684737)
- E2F1_alone [cell] activates ISYNA1 gene [Gene compartment] (PMID 15464731)
- E2F1_alone [cell] activates JMY gene [Gene compartment] (PMID 15706352)
- E2F1_alone [cell] activates LGALS1 gene [Gene compartment] (PMID 15897325)
- E2F1_alone [cell] activates MCAM gene [Gene compartment] (PMID 15897325)
- E2F1_alone [cell] inhibits MCL1 gene [Gene compartment] (PMID 11857079)
- E2F1_alone [cell] => MCM3 gene [Gene compartment] (uncertain step; PMID 12909625)
- E2F1_alone [cell] activates MCM7 gene [Gene compartment] (PMID 14990995)
- E2F1_alone [cell] activates MCM10 gene [Gene compartment] (PMID 15195143)
- E2F1_alone [cell] activates MELK gene [Gene compartment] (PMID 16144839)
- E2F1_alone [cell] activates MYB gene [Gene compartment] (PMID 8137237, 10567569)
- E2F1_alone [cell] inhibits MYBL2 gene [Gene compartment] (PMID 10766737, 8760872)
- E2F1_alone [cell] activates MYC gene [Gene compartment] (PMID 11564866, 90001421)
- E2F1_alone [cell] activates MYCN gene [Gene compartment] (PMID 12438307)
- E2F1_alone [cell] activates MXD3 gene [Gene compartment] (PMID 12444919)
- E2F1_alone [cell] activates NPAT gene [Gene compartment] (PMID 12665581)
- E2F1_alone [cell] activates p14ARF gene [Gene compartment] (PMID 15175242, 11034215)
- E2F1_alone [cell] activates PCNA gene [Gene compartment] (PMID 15510213)
- E2F1_alone [cell] activates PFKFB gene [Gene compartment] (PMID 12139485)
- E2F1_alone [cell] activates PMAIP1 gene [Gene compartment] (PMID 14684737)
- E2F1_alone [cell] inhibits PNRC2 gene [Gene compartment] (PMID 16181749)
- E2F1_alone [cell] activates PPARG gene [Gene compartment] (PMID 12110166, 15711575)
- E2F1_alone [cell] activates PPP1R13B gene [Gene compartment] (PMID 15731768, 15706352)
- E2F1_alone [cell] activates PTGS2 gene [Gene compartment] (PMID 15867358)
- E2F1_alone [cell] => RAD51AP1 gene [Gene compartment] (uncertain step; PMID 12909625)
- E2F1_alone [cell] => RBBP4 gene [Gene compartment] (uncertain step; PMID 12909625)
- E2F1_alone [cell] => RBBP8 gene [Gene compartment] (uncertain step; PMID 12909625)
- E2F1_alone [cell] activates RBM25 gene [Gene compartment] (PMID 15897325)
- E2F1_alone [cell] activates RPA2 gene [Gene compartment] (PMID 11313881)
- E2F1_alone [cell] activates RPL8 gene [Gene compartment] (PMID 15897325)
- E2F1_alone [cell] activates RPL32 gene [Gene compartment] (PMID 15897325)
- E2F1_alone [cell] activates SERPINE1 gene [Gene compartment]
- E2F1_alone [cell] activates RBL1 gene [Gene compartment] (modulated by E2F1_alone [cell]; PMID 10766737, 16135806)
- E2F1_alone [cell] activates TP53 gene [Gene compartment] (PMID 12625370)
- E2F1_alone [cell] activates SNRPE gene [Gene compartment] (PMID 15897325)
- E2F1_alone [cell] activates TK1 gene [Gene compartment] (PMID 12766778)
- E2F1_alone [cell] activates FOXO1 gene [Gene compartment] (PMID 17482685)
- E2F1_alone [cell] activates MCM8 gene [Gene compartment] (PMID 16325355)
- E2F1_alone [cell] activates PAC1 gene [Gene compartment] (PMID 17471234)
- E2F1_alone [cell] activates SKP2 gene [Gene compartment] (PMID 16331253)
- E2F1_alone [cell] activates TERT gene [Gene compartment] (PMID 12368233)
- E2F1_alone [cell] activates TP73 gene [Gene compartment] (PMID 11937641, 15210709)
- E2F1_alone [cell] activates UDG1A gene [Gene compartment] (PMID 15590326)
- E2F1_alone [cell] activates uPA gene [Gene compartment] (PMID 10688648)
- E2F1_alone [cell] activates NRP1 gene [Gene compartment] (PMID 17178835)
- E2F1_alone [cell] activates p27Kip1 gene [Gene compartment] (PMID 15713665)
- E2F1_alone [cell] activates RRM2 gene [Gene compartment] (PMID 10733529, 14688249, 15574595)
- E2F1_alone [cell] activates FOXO3a gene [Gene compartment] (PMID 17482685)
- E2F1_alone [cell] activates SIVA gene [Gene compartment] (PMID 15105421)
- E2F1_alone [cell] inhibits SNX19 gene [Gene compartment] (PMID 11564866)
- E2F1_alone [cell] activates SSR4 gene [Gene compartment] (PMID 15897325)
- E2F1_alone [cell] activates SUZ12 gene [Gene compartment] (PMID 11564866)
- E2F1_alone [cell] activates STMN1 gene [Gene compartment] (PMID 12446714)
- E2F1_alone [cell] activates THEM2 gene [Gene compartment] (PMID 15897325)
- E2F1_alone [cell] activates TP53INP1 gene [Gene compartment] (PMID 15706352)
- E2F1_alone [cell] activates TP53BP2 gene [Gene compartment] (PMID 15731768, 15706352)
- E2F1_alone [cell] activates TOPBP1 gene [Gene compartment] (PMID 15195143)
- E2F1_alone [cell] activates TOP2A gene [Gene compartment] (PMID 12838312)
- E2F1_alone [cell] activates UBB gene [Gene compartment] (PMID 15897325)
- E2F1_alone [cell] activates UHRF1 gene [Gene compartment] (PMID 12838312, 15361834)
- E2F1_alone [cell] activates WWOX gene [Gene compartment] (PMID 15044096)
- E2F1_alone [cell] activates ZNF451 gene [Gene compartment] (PMID 12909625)
- E2F1_alone [cell] activates UXT gene [Gene compartment] (PMID 12909625)
- E2F1_alone [cell] activates BMI1 gene [Gene compartment] (PMID 16582100)
- E2F1_alone [cell] activates CDCA4 gene [Gene compartment] (PMID 16984923)
- E2F1_alone [cell] activates CDCA7 gene [Gene compartment] (PMID 16580749)
- E2F1_alone [cell] activates PURALPHA gene [Gene compartment] (PMID 16741925)
- E2F1_alone [cell] activates POLA gene [Gene compartment] (PMID 15014447)
- E2F1_alone [cell] activates E2F8 gene [Gene compartment] (PMID 16179649)
- E2F2_alone [cell] activates RBL1 gene [Gene compartment] (PMID 10766737)
- E2F2_alone [cell] activates BCL2 gene [Gene compartment] (PMID 11559537)
- E2F2_alone [cell] activates BIRC5 gene [Gene compartment] (PMID 15271987)
- E2F2_alone [cell] activates cyclin A2 gene [Gene compartment] (PMID 15510213)
- E2F2_alone [cell] activates cyclin B1 gene [Gene compartment] (PMID 15510213)
- E2F2_alone [cell] activates CCND3 gene [Gene compartment] (PMID 12611887)
- E2F2_alone [cell] activates Cyclin E gene [Gene compartment] (PMID 8618861)
- E2F2_alone [cell] activates CDC2 gene [Gene compartment] (PMID 15510213)
- E2F2_alone [cell] activates CDC6 gene [Gene compartment] (PMID 10766737)
- E2F2_alone [cell] activates CDKN2C gene [Gene compartment] (PMID 12077144)
- E2F2_alone [cell] activates CDT1 gene [Gene compartment] (PMID 14990995)
- E2F2_alone [cell] activates CNAP1 gene [Gene compartment] (PMID 16144839)
- E2F2_alone [cell] => DHFR gene [Gene compartment] (uncertain step; PMID 11564866)
- E2F2_alone [cell] activates E2F1 gene [Gene compartment] (PMID 10766737)
- E2F2_alone [cell] => ECE1 gene [Gene compartment] (uncertain step; PMID 12566389)
- E2F2_alone [cell] => ECE1 gene [Gene compartment] (uncertain step; PMID 14597855)
- E2F2_alone [cell] activates EED gene [Gene compartment] (PMID 14532106)
- E2F2_alone [cell] activates EZH2 gene [Gene compartment] (PMID 14532106)
- E2F2_alone [cell] => GAB2 gene [Gene compartment] (uncertain step; PMID 15574337)
- E2F2_alone [cell] activates GMNN gene [Gene compartment] (PMID 14990995)
- E2F2_alone [cell] activates MCM7 gene [Gene compartment] (PMID 14990995)
- E2F2_alone [cell] activates MELK gene [Gene compartment] (PMID 16144839)
- E2F2_alone [cell] => MYBL2 gene [Gene compartment] (uncertain step; PMID 10766737)
- E2F2_alone [cell] => MYC gene [Gene compartment] (uncertain step; PMID 11564866)
- E2F2_alone [cell] activates MYCN gene [Gene compartment] (PMID 12438307)
- E2F2_alone [cell] activates NPAT gene [Gene compartment] (PMID 12665581)
- E2F2_alone [cell] activates p14ARF gene [Gene compartment] (PMID 11883935)
- E2F2_alone [cell] activates PCNA gene [Gene compartment] (PMID 15510213)
- E2F2_alone [cell] activates PPP1R13B gene [Gene compartment] (PMID 15731768)
- E2F2_alone [cell] activates ECE1 gene [Gene compartment]
- E2F2_alone [cell] activates MCM8 gene [Gene compartment] (PMID 16325355)
- E2F2_alone [cell] activates TP53BP2 gene [Gene compartment] (PMID 15731768)
- E2F2_alone [cell] activates UXT gene [Gene compartment] (PMID 12909625)
- E2F2_alone [cell] activates CDCA4 gene [Gene compartment] (PMID 16984923)
- E2F2_alone [cell] activates CDCA7 gene [Gene compartment] (PMID 16580749)
- E2F2_alone [cell] activates TERT gene [Gene compartment] (PMID 12368233)
- E2F4 cofactors [cell] may activate E2F4 [nucleus]
- E2F4 [nucleus] => E2F4 [cell] (transport; Relatively low nuclear levels of E2F4 is maintained by efficient CRM1-dependent nuclear export. E2F-5 is exported from the nucleus through leptomycin B-sensitive, CRM1-mediated transport, through a region corresponding to amino acid residues 130-154.; PMID 11158323, 12089160, 15536069)
- E2F4 [nucleus] => ACR gene [Gene compartment] (uncertain step; PMID 15782160)
- E2F4 [nucleus] inhibits ATM gene [Gene compartment] (PMID 16135806)
- E2F4 [nucleus] => AURKB gene [Gene compartment] (uncertain step; PMID 15033491)
- E2F4 [nucleus] => BARD1 gene [Gene compartment] (uncertain step; PMID 11799067)
- E2F4 [nucleus] activates BCL2 gene [Gene compartment] (PMID 11559537)
- E2F4 [nucleus] inhibits BIRC5 gene [Gene compartment] (PMID 15271987)
- E2F4 [nucleus] => BRCA1 gene [Gene compartment] (uncertain step; PMID 12909625)
- E2F4 [nucleus] => BTRC gene [Gene compartment] (uncertain step; PMID 15782160)
- E2F4 [nucleus] => BUB1 gene [Gene compartment] (uncertain step; PMID 15574595)
- E2F4 [nucleus] => CBX5 gene [Gene compartment] (uncertain step; PMID 12909625)
- E2F4 [nucleus] inhibits cyclin A2 gene [Gene compartment] (PMID 15510213, 10766737)
- E2F4 [nucleus] inhibits cyclin B1 gene [Gene compartment] (PMID 15510213)
- E2F4 [nucleus] => CCNB2 gene [Gene compartment] (uncertain step; PMID 15574595)
- E2F4 [nucleus] inhibits CDC2 gene [Gene compartment] (PMID 15510213, 16135806)
- E2F4 [nucleus] inhibits CDC6 gene [Gene compartment] (PMID 10766737)
- E2F4 [nucleus] => CDC20 gene [Gene compartment] (uncertain step; PMID 15574595)
- E2F4 [nucleus] => CDC25A gene [Gene compartment] (uncertain step; PMID 11799067)
- E2F4 [nucleus] => CDKN2C gene [Gene compartment] (uncertain step; PMID 12077144)
- E2F4 [nucleus] activates CDT1 gene [Gene compartment] (PMID 14990995, 16144839)
- E2F4 [nucleus] => CHEK1 gene [Gene compartment] (uncertain step; PMID 11799067)
- E2F4 [nucleus] => CHEK2 gene [Gene compartment] (uncertain step; PMID 12909625)
- E2F4 [nucleus] inhibits CLSPN gene [Gene compartment] (PMID 16135806)
- E2F4 [nucleus] inhibits CSTF1 gene [Gene compartment] (PMID 16135806)
- E2F4 [nucleus] => CSTF3 gene [Gene compartment] (uncertain step; PMID 15782160)
- E2F4 [nucleus] => DDX11 gene [Gene compartment] (uncertain step; PMID 12909625)
- E2F4 [nucleus] => DHFR gene [Gene compartment] (uncertain step; PMID 11564866)
- E2F4 [nucleus] inhibits DIRAS3 gene [Gene compartment] (PMID 16158053)
- E2F4 [nucleus] => DRF1 gene [Gene compartment] (uncertain step; PMID 15782160)
- E2F4 [nucleus] => E2F1 gene [Gene compartment] (uncertain step; PMID 10766737, 14576826)
- E2F4 [nucleus] => E2F7 gene [Gene compartment] (uncertain step; PMID 14633988)
- E2F4 [nucleus] inhibits EED gene [Gene compartment] (PMID 14532106)
- E2F4 [nucleus] inhibits ESR1 gene [Gene compartment] (PMID 12789259)
- E2F4 [nucleus] inhibits CDT1 gene [Gene compartment] (PMID 16144839, 14990995)
- E2F4 [nucleus] => EXOSC8 gene [Gene compartment] (uncertain step; PMID 12909625)
- E2F4 [nucleus] inhibits EZH2 gene [Gene compartment] (PMID 14532106)
- E2F4 [nucleus] inhibits FBXO5 gene [Gene compartment] (PMID 16135806)
- E2F4 [nucleus] inhibits FGFR1 gene [Gene compartment] (PMID 15580623)
- E2F4 [nucleus] activates GMNN gene [Gene compartment] (PMID 14990995)
- E2F4 [nucleus] => HOXA3 gene [Gene compartment] (uncertain step; PMID 15782160)
- E2F4 [nucleus] => JPH2 gene [Gene compartment] (uncertain step; PMID 15782160)
- E2F4 [nucleus] inhibits KNTC2 gene [Gene compartment] (PMID 16135806)
- E2F4 [nucleus] => KPNA2 gene [Gene compartment] (uncertain step; PMID 15574595)
- E2F4 [nucleus] => MAD2L1 gene [Gene compartment] (uncertain step; Notes by CellDesigner reaction: direct; PMID 11799067)
- E2F4 [nucleus] => MCM3 gene [Gene compartment] (uncertain step; PMID 12909625)
- E2F4 [nucleus] => MCM5 gene [Gene compartment] (uncertain step; PMID 11799067)
- E2F4 [nucleus] => MCM6 gene [Gene compartment] (uncertain step; PMID 11799067)
- E2F4 [nucleus] activates MCM7 gene [Gene compartment] (PMID 14990995)
- E2F4 [nucleus] inhibits MCM10 gene [Gene compartment] (PMID 15195143)
- E2F4 [nucleus] => METAP2 gene [Gene compartment] (uncertain step; PMID 15782160)
- E2F4 [nucleus] => MLH1 gene [Gene compartment] (uncertain step; PMID 11799067)
- E2F4 [nucleus] => MRPL27 gene [Gene compartment] (uncertain step; PMID 16135806)
- E2F4 [nucleus] => MSH2 gene [Gene compartment] (uncertain step; PMID 11799067)
- E2F4 [nucleus] inhibits MTHFD1 gene [Gene compartment] (PMID 16135806)
- E2F4 [nucleus] inhibits MYBL2 gene [Gene compartment] (PMID 10766737, 8760872)
- E2F4 [nucleus] inhibits MYC gene [Gene compartment] (PMID 11564866, 12150994)
- E2F4 [nucleus] => MYCN gene [Gene compartment] (uncertain step; PMID 12438307)
- E2F4 [nucleus] inhibits NEK2 gene [Gene compartment] (PMID 16135806)
- E2F4 [nucleus] inhibits NPAT gene [Gene compartment] (PMID 12665581)
- E2F4 [nucleus] => p14ARF gene [Gene compartment] (uncertain step; PMID 12766778)
- E2F4 [nucleus] => PBK gene [Gene compartment] (uncertain step; PMID 15782160)
- E2F4 [nucleus] inhibits PCNA gene [Gene compartment] (PMID 15510213)
- E2F4 [nucleus] inhibits PFKFB gene [Gene compartment] (PMID 12139485)
- E2F4 [nucleus] inhibits PLK1 gene [Gene compartment] (PMID 15510213)
- E2F4 [nucleus] inhibits p68 gene [Gene compartment] (PMID 15574595)
- E2F4 [nucleus] inhibits POLA gene [Gene compartment] (PMID 16135806, 15574595)
- E2F4 [nucleus] inhibits PPARG gene [Gene compartment] (PMID 12110166, 15711575)
- E2F4 [nucleus] => PRKDC gene [Gene compartment] (uncertain step; PMID 16135806)
- E2F4 [nucleus] => PSMA4 gene [Gene compartment] (uncertain step; PMID 15782160)
- E2F4 [nucleus] => RAD51AP1 gene [Gene compartment] (uncertain step; PMID 12909625)
- E2F4 [nucleus] => RAD54L gene [Gene compartment] (uncertain step; PMID 15782160)
- E2F4 [nucleus] => RBBP4 gene [Gene compartment] (uncertain step; PMID 12909625)
- E2F4 [nucleus] => RBBP8 gene [Gene compartment] (uncertain step; PMID 12909625)
- E2F4 [nucleus] inhibits RBL1 gene [Gene compartment] (PMID 10766737, 16135806)
- E2F4 [nucleus] => RFC5 gene [Gene compartment] (uncertain step; PMID 16135806)
- E2F4 [nucleus] inhibits RQCD1 gene [Gene compartment] (PMID 16135806)
- E2F4 [nucleus] inhibits RRM1 gene [Gene compartment] (PMID 15574595)
- E2F4 [nucleus] inhibits RRM2 gene [Gene compartment] (PMID 14688249)
- E2F4 [nucleus] => TP53INP1 gene [Gene compartment] (uncertain step; PMID 16135806)
- E2F4 [nucleus] activates MCM8 gene [Gene compartment] (PMID 16325355)
- E2F4 [nucleus] activates SLC3A2 gene [Gene compartment]
- E2F4 [nucleus] activates SLC25A14 gene [Gene compartment] (PMID 16135806)
- E2F4 [nucleus] activates SOAT2 gene [Gene compartment] (PMID 15782160)
- E2F4 [nucleus] activates SPAG7 gene [Gene compartment] (PMID 12909625)
- E2F4 [nucleus] activates SRPR gene [Gene compartment] (PMID 16135806)
- E2F4 [nucleus] inhibits STMN1 gene [Gene compartment] (PMID 12446714)
- E2F4 [nucleus] inhibits TOPBP1 gene [Gene compartment] (PMID 15195143)
- E2F4 [nucleus] activates TOP2A gene [Gene compartment] (PMID 11799067)
- E2F4 [nucleus] activates TRIM55 gene [Gene compartment] (PMID 15782160)
- E2F4 [nucleus] inhibits TYMS gene [Gene compartment] (PMID 15574595)
- E2F4 [nucleus] activates ZNF83 gene [Gene compartment]
- E2F4 [nucleus] activates ZNF451 gene [Gene compartment] (PMID 12909625)
- E2F4 [nucleus] activates UXT gene [Gene compartment] (PMID 12909625)
- E2F4 [nucleus] activates CDCA4 gene [Gene compartment] (PMID 16984923)
- E2F4 [nucleus] activates CDCA7 gene [Gene compartment] (PMID 16580749)
- E2F4 [nucleus] activates TERT gene [Gene compartment] (PMID 12368233)
- E2F4 [nucleus] inhibits UDG1A gene [Gene compartment]
- E2F4 [nucleus] inhibits TK1 gene [Gene compartment] (PMID 15574595)
- E2F4 [nucleus] activates E2F8 gene [Gene compartment] (PMID 16179649)
- E2F4 [nucleus] inhibits TP73 gene [Gene compartment]
- DP2 [cell] + E2F4 [cell] => E2F4/DP2 (E2F4:DP2) [cell] (association)
- p130 [cell] + E2F4/DP2 (E2F4:DP2) [cell] => p130*/E2F4/DP2 (p130:E2F4:DP2) [cell] (association)
- p130*/E2F4/DP2 (p130:E2F4:DP2) [cell] => p130*/E2F4/DP2 (p130:E2F4:DP2) [nucleus] (transport; E2F4 does not possess the NLS (nuclear localisation signal). Translocation in the nucleus only when bound to DP2 and/or p130/p107. Located in the nucleus only during G0 and G1.; PMID 9372959, 11959842)
- p130*/E2F4/DP2 (p130:E2F4:DP2) [nucleus] + HDAC1:SIN3B [nucleus] + SUV39H1 [nucleus] => p130:E2F4:HDAC1:DP2:SUV39H1:SIN3B [nucleus] (association; HDAC1 and Sin3B associate to the promoteurs via E2F4 and p130/p107 HDAC1 and SUV39H1 associate to the promoteurs via E2F4 and p130/p107; PMID 11959842, 15769944)
- p130:E2F4:HDAC1:DP2:SUV39H1:SIN3B [nucleus] => SUV39H1:DP2:HDAC1:E2F4:p130 {phosphorylated}:SIN3B [nucleus] (catalysed by cyclin E1:CDK2 {phosphorylated at Thr160} [nucleus], cyclin D1*/CDK6/CDKN1B (cyclin D1:CDK6 {phosphorylated at Thr}:p27Kip1) [nucleus], cyclin D1*/CDK4/CDKN1B (cyclin D1:CDK4 {phosphorylated at Thr172}:p27Kip1) [nucleus], cyclin D1*/CDK6/CDKN1A (cyclin D1:CDK6:p21Cip) [nucleus], cyclin D1*/CDK4/CDKN1A (cyclin D1:CDK4:p21Cip) [nucleus]; PMID 12006580)
- SUV39H1:DP2:HDAC1:E2F4:p130 {phosphorylated}:SIN3B [nucleus] => HDAC1 [nucleus] + p130 {phosphorylated} [nucleus] + SIN3B [nucleus] + SUV39H1 [nucleus] + E2F4/DP2 (E2F4:DP2) [nucleus] (dissociation; PMID 12006580, 15769944)
- E2F4/DP2 (E2F4:DP2) [nucleus] + p107 [nucleus] => p107*/E2F4/DP2 (p107:E2F4:DP2) [nucleus] (association; PMID 15231644)
- p107*/E2F4/DP2 (p107:E2F4:DP2) [nucleus] => p107*/E2F4/DP2 (p107 {phosphorylated}:E2F4:DP2) [nucleus] (catalysed by cyclin D1*/CDK6/CDKN1B (cyclin D1:CDK6 {phosphorylated at Thr}:p27Kip1) [nucleus], cyclin D1*/CDK4/CDKN1B (cyclin D1:CDK4 {phosphorylated at Thr172}:p27Kip1) [nucleus], cyclin D1*/CDK4/CDKN1A (cyclin D1:CDK4:p21Cip) [nucleus], cyclin D1*/CDK6/CDKN1A (cyclin D1:CDK6:p21Cip) [nucleus]; PMID 12006580)
- p107*/E2F4/DP2 (p107 {phosphorylated}:E2F4:DP2) [nucleus] => p107 {phosphorylated} [nucleus] + DP2 [nucleus] + E2F4 [nucleus] (dissociation)
- DP2 [nucleus] => DP2 [cell] (transport)
- E2F6 [cell] + DP2 [cell] => E2F6/DP2 (E2F6:DP2) [cell] (association)
- E2F6/DP2 (E2F6:DP2) [cell] => E2F6/DP2 (E2F6:DP2) [nucleus] (transport)
- RYBP/RING1/BMI1/ MEL-18/PHC1 (RYBP:RING1:MEL-18:PHC1:BMI1) [nucleus] + E2F6/DP2 (E2F6:DP2) [nucleus] => RYBP/RING1/MEL-18*/ PHC1/BMI1*/E2F6/DP2 (RYBP:RING1:MEL-18:PHC1:BMI1:E2F6:DP2) [nucleus] (association; PMID 11171983)
- SUV39H1 [nucleus] + pRB*/E2F1/DP1*/SWI/SNF/HDAC1 (pRB:E2F1:DP1:SWI/SNF:HDAC1) [nucleus] => SWI/SNF*/HDAC1/SUV39H1/ pRB*/E2F1/DP1 (SWI/SNF:HDAC1:SUV39H1:pRB:DP1:E2F1) [nucleus] (association; PMID 11533237, 11484059, 15126619, 11420729, 15838516)
- HP1gamma [nucleus] + SWI/SNF*/HDAC1/SUV39H1/ pRB*/E2F1/DP1 (SWI/SNF:HDAC1:SUV39H1:pRB:DP1:E2F1) [nucleus] => pRB*/E2F1/DP1*/SWI/SNF/ HDAC1/SUV39H1/HP1gamma (pRB:DP1:SWI/SNF:HDAC1:SUV39H1:HP1gamma:E2F1) [nucleus] (association; The recruitment of SUV39H1 allows that of HP1; PMID 11484059, 15126619, 11420729, 15838516)
- pRB*/E2F1/DP1*/SWI/SNF/ HDAC1/SUV39H1/HP1gamma (pRB:DP1:SWI/SNF:HDAC1:SUV39H1:HP1gamma:E2F1) [nucleus] => SUV39H1/ HP1gamma (SUV39H1:HP1gamma) [nucleus] + pRB*/E2F1/DP1*/SWI/SNF/HDAC1 (pRB:E2F1:DP1:SWI/SNF:HDAC1) [nucleus] (dissociation; Once the process of methylation has started, pRB is detached from the DNA. OR phosphorylation of RB destroy its binding with SUV39H1; PMID 15126619, 11533237)
- pRB*/E2F1/DP1*/SWI/SNF/HDAC1 (pRB:E2F1:DP1:SWI/SNF:HDAC1) [nucleus] => pRB*/E2F1/DP1*/SWI/SNF/HDAC1 (pRB {phosphorylated}:DP1:SWI/SNF:HDAC1:E2F1) [nucleus] (catalysed by cyclin C:CDK3 [nucleus]; Induce the G0 to G1 transition: phosphorylated pocket proteins stop repressing ribosomal RNA and tRNA gene expression.; PMID 15838516)
- pRB*/E2F1/DP1*/SWI/SNF/HDAC1 (pRB {phosphorylated}:DP1:SWI/SNF:HDAC1:E2F1) [nucleus] => HDAC1 [nucleus] + pRB*/E2F1/DP1*/SWI/SNF (pRB {phosphorylated}:DP1:SWI/SNF:E2F1) [nucleus] (dissociation; catalysed by cyclin D1*/CDK4/CDKN1B (cyclin D1:CDK4 {phosphorylated at Thr172}:p27Kip1) [nucleus], cyclin D1*/CDK6/CDKN1B (cyclin D1:CDK6 {phosphorylated at Thr}:p27Kip1) [nucleus], cyclin D1*/CDK4/CDKN1A (cyclin D1:CDK4:p21Cip) [nucleus], cyclin D1*/CDK6/CDKN1A (cyclin D1:CDK6:p21Cip) [nucleus]; Phosphorylation of pRB dissociation of HDAC1 (during the G1 to S transition); PMID 9315635, 10778858, 11520855, 7736585, 9425340, 9190208)
- pRB*/E2F1/DP1*/SWI/SNF (pRB {phosphorylated}:DP1:SWI/SNF:E2F1) [nucleus] => pRB*/E2F1/DP1 (pRB {phosphorylated}:DP1:E2F1) [nucleus] + SWI/SNF {phosphorylated} [nucleus] (uncertain step; catalysed by cyclin E1:CDK2 {phosphorylated at Thr160} [nucleus]; pRB phosphorylation Brg1 phosphorylation Brg1 (in the SWI/SNF complex) and pRB are phosphorylated, simultaneously with the complex dissociation. Phosphorylation of pRB Phosphorylation of Brg1 (SWI/SNF complex); PMID 9315635, 12006580, 11420722)
- pRB*/E2F1/DP1 (pRB {phosphorylated}:DP1:E2F1) [nucleus] => pRB {phosphorylated} [nucleus] + E2F1/DP1 (DP1:E2F1) [nucleus] (dissociation; PMID 8380224, 9315635, 10773440)
- E2F1/DP1 (DP1:E2F1) [nucleus] => E2F1/DP1 (E2F1 {acetylated at Lys}:DP1) [nucleus] (catalysed by EP300 [nucleus], CREBBP [nucleus], PCAF [nucleus]; Acetylation of E2F1 (or activators E2Fs) on 3 lysine residues by PCAF increases its DNA-binding activity, stabilizes the protein and stimulates its transactivation potentiel. Stabilisation of E2F1 by acetylation of Lys-117, Lys-120 and Lys-125 by PCAF and, to a lesser extent, p300 acetyltransferases. Acetylated lysines on E2F1 are conserved and acetylated on E2F2 and E2F3. Acetylation by p300/CBP.; PMID 15126619, 15123636, 10753885)
- pRB [nucleus] + E2F1/DP1 (DP1:E2F1) [nucleus] => pRB*/E2F1/DP1 (pRB:DP1:E2F1) [nucleus] (association)
- PCAF [nucleus] + E2F1/DP1 (E2F1 {acetylated at Lys}:DP1) [nucleus] => E2F1/DP1*/PCAF (DP1:PCAF:E2F1 {acetylated at Lys}) [nucleus] (association)
- E2F1/DP1 (E2F1 {acetylated at Lys}:DP1) [nucleus] => E2F1/DP1 (DP1:E2F1) [nucleus] (catalysed by HDAC1 [nucleus]; PMID 10753885)
- E2F1/DP1*/PCAF (DP1:PCAF:E2F1 {acetylated at Lys}) [nucleus] => E2F1/DP1*/PCAF (DP1 {phosphorylated}:PCAF:E2F1 {phosphorylated, acetylated at Lys}) [nucleus] (catalysed by CDK2 {phosphorylated at Thr160}:cyclin A2 [nucleus]; Phosphorylation of E2F1 leads to the end of transcription stimulation. Phosphorylation of DP-1 induce the diminution of the binding of E2F to the DNA (leading to the end of its activation). Phosphorylation of both DP-1 and E2F1 Phosphorylation of E2F-1, 2, 3a and 3b by cyclin A/CDK2 induce E2F degradation. Phosphorylation of E2F1 on Ser-375 increases its binding affinity for pRb.; PMID 15840440, 15133492, 9556498, 15123636, 16135794, 11980909, 16213134)
- E2F1/DP1*/PCAF (DP1:PCAF:E2F1 {acetylated at Lys}) [nucleus] => PCAF [nucleus] + E2F1/DP1 (E2F1 {acetylated at Lys, phosphorylated at Ser364}:DP1) [nucleus] (dissociation; catalysed by CHEK2 {phosphorylated at Thr68} [nucleus], CHEK2 [nucleus]; Protein stabilized by phosphorylation.; PMID 15838517, 15140942)
- E2F1/DP1*/PCAF (DP1:PCAF:E2F1 {acetylated at Lys}) [nucleus] => E2F1/DP1 (DP1:E2F1 {acetylated at Lys, phosphorylated at Ser31}) [nucleus] + PCAF [nucleus] (dissociation; catalysed by ATM {phosphorylated at Ser 1981} [nucleus], ATR [nucleus]; Upon DNA damage, E2F is stabilized by ATM phosphorylation. 14-3-3 tau mediates E2F1 stabilization. 14-3-3 tau interacts with ATM-phosphorylated E2F1 during DNA damage and inhibits E2F1 ubiquitination. 14-3-3 tau is also required for expression and induction of E2F1 apoptotic targets, such as p73, Apaf-1, and caspases, during DNA damage.; PMID 15838517, 15140942, 15494392)